6-Thioguanosine monophosphate (cpd16423) in ModelSEED biochemistry

formula C10H12N5O7PS, charge -2, mass 378.0; SMILES Nc1nc(=S)c2ncn([C@@H]3O[C@H](COP(=O)([O-])[O-])[C@@H](O)[C@H]3O)c2[nH]1; InChIKey BPZXYEUJBFHASJ-UUOKFMHZSA-L

KEGG C16619; BiGG 6tgsnmp

Formed in:
- H2O + ATP + L-Glutamine + 6-Thioxanthine 5'-monophosphate => PPi + AMP + L-Glutamate + 2 H+ + 6-Thioguanosine monophosphate (rxn11772, EC 6.3.5.2)
- PRPP + Thioguanine <=> PPi + 6-Thioguanosine monophosphate (rxn11773, EC 2.4.2.8)
Consumed in:
- S-Adenosyl-L-methionine + 6-Thioguanosine monophosphate <=> S-Adenosyl-homocysteine + 6-Methylthioguanosine monophosphate (rxn11774, EC 2.1.1.67)